Proteome of the parasitophorous vacuole

Organism: Plasmodium falciparum 3D7
Source: Malaria Parasite Metabolic Pathways (MPMP)

Category: Physiology > Intracellular traffic

Proteins in the map:
- PF3D7_1024800: exported protein 3
- PF3D7_1116800
- PF3D7_1436300
- PF3D7_1129100: parasitophorous vacuolar protein 1
- PF3D7_0629200: DnaJ protein, putative
- PF3D7_0721100: conserved Plasmodium protein, unknown function
- PF3D7_1105600: translocon component PTEX88
- PF3D7_0936300: ring-exported protein 3
- PF3D7_1016400: serine/threonine protein kinase, FIKK family
- PF3D7_0501200
- PF3D7_1226900: parasitophorous vacuolar protein 2
- PF3D7_1135400
- PF3D7_1311800: M1-family alanyl aminopeptidase
- PF3D7_0501300
- PF3D7_0716300: conserved Plasmodium protein, unknown function
- PF3D7_0112800: Plasmodium exported protein (hyp11), unknown function
- PF3D7_0935900: ring-exported protein 1
- PF3D7_1471100: exported protein 2
- PF3D7_0925900: lipocalin, lcn
- PF3D7_0928600: conserved Plasmodium protein, unknown function
- PF3D7_1345100: thioredoxin 2
- PF3D7_1370300
- PF3D7_1002100
- PF3D7_0831400: Plasmodium exported protein, unknown function
- PF3D7_1353200: membrane associated histidine-rich protein 2
- PF3D7_1239700: ATP-dependent zinc metalloprotease FTSH 1
- PF3D7_1033200
- PF3D7_0831700: PfHsp70-x
- PF3D7_1420700: surface protein P113
- PF3D7_1464600: serine/threonine protein phosphatase uis2, putative
- PF3D7_1228600: merozoite surface protein 9
- PF3D7_1454400: aminopeptidase P
- PF3D7_0930300: merozoite surface protein 1
- PF3D7_0902800: serine repeat antigen 9
- PF3D7_0929400: high molecular weight rhoptry protein 2
- PF3D7_1016300: glycophorin binding protein
- PF3D7_0207600: serine repeat antigen 5
- PF3D7_0104200: StAR-related lipid transfer protein
- PF3D7_1116700: dipeptidyl aminopeptidase 1 cathepsin C, homolog
- PF3D7_0730900: EMP1-trafficking protein
- PF3D7_0406200: parasitophorous vacuole membrane protein s16; sexual stage-specific protein s16
- PF3D7_0112200
- PF3D7_1104400
- PF3D7_0215000: acyl-CoA synthetase
- PF3D7_0532100
- PF3D7_0532400: lysine-rich membrane-associated PHISTb protein
- PF3D7_1462300: GTP-binding protein, putative
- PF3D7_1334500: MSP7-like protein
- PF3D7_0207800: serine repeat antigen 3
- PF3D7_0905400
- PF3D7_1001500: early transcribed membrane protein 10., ETRAMP10.1
- PF3D7_1252700: Plasmodium exported protein (PHISTb), unknown function
- PF3D7_1408000: plasmepsin II
- PF3D7_0829200: prohibitin, putative
- PF3D7_1419200: thioredoxin-like protein, putative
- PF3D7_0936000
- PF3D7_0830400: cra domain-containing protein, putative
- PF3D7_1121600: parasitophorous vacuole membrane antigen QF 116 exported protein 1 circumsporozoite-related antigen
- PF3D7_0811600
- PF3D7_0912400: alkaline phosphatase, putative
- PF3D7_0500800
- PF3D7_1335100: merozoite surface protein 7
- PF3D7_0104500: conserved protein, unknown function
- PF3D7_0104400
- PF3D7_1364100: 6-cysteine protein p92
- PF3D7_0913700: conserved protein, unknown function
- PF3D7_1201000: Plasmodium exported protein (PHISTb), unknown function
- PF3D7_0305300: transporter, putative
- PF3D7_0911900: inhibitor of cysteine proteases falstatin
- PF3D7_1302300: Plasmodium exported protein, unknown function
- PF3D7_1320000: rhoptry protein 2, putative golgi protein 1
- PF3D7_1321900: conserved Plasmodium protein, unknown function
- PF3D7_1404900: conserved Plasmodium protein, unknown function
